Organism: Mammalia
Source: CORUM
Purification: electrophoretic mobility shift assay
Reference: PMID 11390376

Subunits (2):
- HMGB1: High mobility group protein B1 
- TBP: TATA-box-binding protein

Complex: HMG1-TBP-TATA complex
HMG-1 binding increases the affinity of TBP for the TATA box. The HMG1-TBP-TATA complex is proposed to inhibit the assembly of the preinitiation complex.
Functions: negative regulation of transcription, DNA-templated; DNA binding
